Pathway figure: Tec kinase signaling and FAT10 pathway
Paper: The Role of FAT10 in Alcoholic Hepatitis Pathogenesis. Yue Jia, et al. Biomedicines. 2020 Jul;8(7):189. PMC7399975, F6
Text mining of the figure suggests these Homo sapiens genes: TEC, SYK, FADD, GNG2, SRC, FOXO3, BTK
Text mining of the figure suggests these Mus musculus genes: Tec, Syk, Fadd, ras, Gng2, Src, Foxo3, Btk, Stat3

Caption: Schematic diagram of Tec kinase signaling and FAT10 pathway. Schematic diagram of Tec kinase signaling activation by oxidative stress and multiple membrane receptors that are involved in a variety of downstream responses, including Ca2+ influx, proliferation, differentiation, and transformation. In alcoholic hepatitis, FAT 10 is the key molecule connected with TEC kinase pathway through STAT3 and NFκB modulations.
